Aflatoxin biosynthesis - general in Dolosigranulum pigrum
Subsystem of iDPM21RW: Model of Dolosigranulum pigrum 83VPs KB5 (BioModels MODEL2012220003), a genome-scale metabolic model of Dolosigranulum pigrum. It holds 1 reaction and 4 genes.

- Acetyl-CoA + ATP + Bicarbonate => ADP + H+ + Malonyl-CoA + Phosphate in the cytosol. Acetyl-CoA carboxylase (EC 6.4.1.2), encoded by WP_112779027.1 or WP_143333039.1 or (WP_112779027.1 and WP_143333038.1) or (WP_112779027.1 and WP_143333039.1) or (WP_112779026.1 and WP_112779027.1 and WP_143333039.1) or (WP_112779027.1 and WP_143333038.1 and WP_143333039.1). Rhea 11310, 11311; KEGG R00742; MetaNetX MNXR95219.